Pathway figure: Notch pathway blockade seems to preferentially deplete stem-like medulloblastoma cells, leaving behind better-differentiated cells no longer able to form tumor masses
Paper: Medulloblastoma Stem Cells. Xing Fan, et al. J Clin Oncol. ;26(17):2821-2827. PMC4508659, F3

Caption: Notch pathway blockade seems to preferentially deplete stem-like medulloblastoma cells, leaving behind better-differentiated cells no longer able to form tumor masses. Both differentiation and cell death are involved in loss of the putative cancer stem cell (CSC) subpopulation.
